U2AF1: innate immunity interactions
Curated in InnateDB. Organism: Homo sapiens.

AP2B1 interacts with U2AF1 (physical association). two hybrid, PMID 25416956
EZH2 interacts with U2AF1 (physical association). anti bait coimmunoprecipitation, epithelial cell, prostate gland, PMID 24457600; affinity chromatography technology, PMID 24457600
RNF2 interacts with U2AF1 (physical association). anti bait coimmunoprecipitation, epithelial cell, prostate gland, PMID 24457600; affinity chromatography technology, PMID 24457600
SUZ12 interacts with U2AF1 (physical association). anti bait coimmunoprecipitation, epithelial cell, prostate gland, PMID 24457600; affinity chromatography technology, PMID 24457600